# intracellular multiplication protein IcmB
KEGG ortholog K12206
Symbol: icmB, dotO
EC: 7.2.4.8

[Functional classification]
KEGG Orthology (KO) > Brite Hierarchies > Protein families: signaling and cellular processes > Secretion system
Secretion system > Type IV secretion system > Icm/Dot secretion system protein

[Cross-references]
GO: 0008564
TC: 3.A.7.9.1
